# zinc finger and BTB domain-containing protein 11
KEGG ortholog K10498
Symbol: ZBTB11

Diseases
- Autosomal recessive intellectual developmental disorder (H00768)

Functional classification
- KEGG Orthology (KO) > Brite Hierarchies > Protein families: genetic information processing > Transcription factors
- KEGG Orthology (KO) > Brite Hierarchies > Protein families: genetic information processing > Ubiquitin system
- Transcription factors > Eukaryotic type > Zinc finger > Cys2His2 BTB-ZF factors
- Ubiquitin system > Ubiquitin ligases (E3) > Multi subunit type E3 > Cul3 complex > Adoptor and target recognizing subunit (BTB)

Genes in model organisms
- Homo sapiens (human): ZBTB11
- Mus musculus (house mouse): Zbtb11
- Rattus norvegicus (rat): Zbtb11
- Danio rerio (zebrafish): zbtb11

References
- Keightley MC et al. The Pu.1 target gene Zbtb11 regulates neutrophil development through its integrase-like HHCC zinc finger. Nat Commun 8:14911 (2017) PMID:28382966
